Type: complex
Organism: Homo sapiens

Curated causal relations that act on it:
- DLG4 (MAGUK scaffold protein DLG4) is a component of [this complex].
  Evidence (PMID 23397623; Homo sapiens): The Scribble polarity complex or module is one of the three polarity modules that regulate cell polarity in multiple epithelia including blood-tissue barriers. This protein complex is composed of Scribble, Lethal giant larvae (Lgl) and Discs large (Dlg), which are well conserved across species from fruitflies and worms to mammals.
- LLGL2 (LLGL scribble cell polarity complex component 2) is a component of [this complex].
  Evidence (PMID 23397623; Homo sapiens): The Scribble polarity complex or module is one of the three polarity modules that regulate cell polarity in multiple epithelia including blood-tissue barriers. This protein complex is composed of Scribble, Lethal giant larvae (Lgl) and Discs large (Dlg), which are well conserved across species from fruitflies and worms to mammals.
- SCRIB (Protein scribble homolog) is a component of [this complex].
  Evidence (PMID 23397623; Homo sapiens): The Scribble polarity complex or module is one of the three polarity modules that regulate cell polarity in multiple epithelia including blood-tissue barriers. This protein complex is composed of Scribble, Lethal giant larvae (Lgl) and Discs large (Dlg), which are well conserved across species from fruitflies and worms to mammals.

Regulated entity: Scribble_complex_DLG4-LLGL2_variant
Identifier: SIGNOR-C505
Members: DLG4, SCRIB, LLGL2